Candidate Homo sapiens genes, from OCR of the figure and alias matching: BCAT1, BCAT2, IVD, MCC
Candidate Mus musculus genes, from OCR of the figure and alias matching: Bcat1, Bcat2, Ivd, Mcc

Caption: Leucine degradation pathway in mitochondria. The enzyme names are in blue, gene names in black/red [see Additional file ] [,]. Genes that are co-expressed are depicted in red font. BCAT, branched-chain amino acid aminotransferase; BCKDH (BCKDC), branched-chain alpha-keto acid dehydrogenase; IVD, isovaleryl-CoA dehydrogenase; MCC, methylcrotonyl-CoA carboxylase; MG-CoAH (E-CoAH), methylglutaconyl-CoA hydratase (enoyl-CoA hydratase); HMG-CoAL, hydroxymethylglutaryl-CoA lyase. The candidate genes for enzymes catalyzing two terminal reactions have not been identified.
Paper: Articulation of three core metabolic processes in Arabidopsis: Fatty acid biosynthesis, leucine catabolism and starch metabolism. Wieslawa I Mentzen, et al. BMC Plant Biol. 2008;8:76-76. PMC2483283, F5
Pathway figure: Leucine degradation pathway in mitochondria
